ACTN1: innate immunity interactions
Curated in InnateDB. Organism: Homo sapiens.

- ACTN1 physically interacts with ERBB2IP (physical interaction). peptide array, PMID 15123239; unspecified method, PMID 15123239
- ACTN3 interacts with ACTN1 (physical association). two hybrid, PMID 25416956
- BMI1 interacts with ACTN1 (physical association). coimmunoprecipitation, epithelial cell, prostate gland, PMID 24457600; affinity chromatography technology, PMID 24457600
- EPM2AIP1 interacts with ACTN1 (physical association). two hybrid, PMID 25416956
- EZH2 interacts with ACTN1 (physical association). anti bait coimmunoprecipitation, epithelial cell, prostate gland, PMID 24457600; affinity chromatography technology, PMID 24457600
- ISG15 physically interacts with ACTN1 (physical interaction). coimmunoprecipitation, epithelial cell, cervical cancer cell line, PMID 16009940
- KCTD6 interacts with ACTN1 (physical association). two hybrid, PMID 25416956
- LPP interacts with ACTN1 (physical association). far western blotting, PMID 12615977; two hybrid, PMID 12615977
- MICALL2 interacts with ACTN1 (physical association). two hybrid, PMID 25416956
- MYOZ2 interacts with ACTN1 (physical association). two hybrid, PMID 25416956
- OAS1 interacts with ACTN1 (physical association). two hybrid, PMID 25416956
- SPERT interacts with ACTN1 (physical association). two hybrid, PMID 25416956